E2F transcription factors
Organism: Homo sapiens
Source: HGNC, mainclass

Members (8):
E2F1, E2F2, E2F3, E2F4, E2F5, E2F6, E2F7, E2F8